Curated chemical-gene interactions, Comparative Toxicogenomics Database (part 1 of 3)
Organism: Mus musculus

The compound results in increased expression of mRNA:
- Abcc8, Acrv1, Acsl1, Actb, Adtrp, Alg11, Amn, Angptl1, Ankrd33b, Antxrl, Ap1g1, Ap4e1, Aplp2, Apob, Arfip1, Arhgap25, Arhgef39, Arpc4, Asprv1, Atg2a, Atn1, Atxn1, Bach2, Birc5, Brd2, Btbd6, Btnl10, Casp8ap2, Vma22, Ccdc13, Ccl28, Ccndbp1, Cd209a, Cdc25b, Cdc27, Cdk3, Ceacam18, Celf4, Cep170b, Chn1, Cilk1, Clasp1, Clec4f, Cnpy1, Col6a4, Cpeb4, Creb3l3, Crtac1, Crygf, Ctnna3, Cxxc5, Cyp2c29, Cyp2d34, Dapk3, Dbn1, Dcbld1, Dcp2, Dennd2b, Dennd5b, Dipk1c, Dnah8, Dnmt1, Dock7, Dpp8, Dppa2, E2f2, E2f8, Ebf3, Eef2, Eepd1, Eid2, Eif5b, Elfn2, Entpd7, Epgn, Erv3, F2r, Fam184a, Fat3, Fbxl22, Fcmr, Fgd4, Fgr, Frmpd2, Gabpa, Gadl1, Gas2, Gfra1, Ghrh, Gja3, Glis1, Glo1, Gnat2, Golph3l, Gpa33, Gpc6, Gpr132, Gpr171, Gpr61, Grem1, Grhl1, Gsg1, Gtf2ird1, Gtpbp3, Gys1, Hacd4, Heatr5b, Hey1, Hipk3, Hnrnpab, Hoxb5, Hs6st1, Hsd17b6, Hsd3b6, Icam5, Idi1, Idua, Igfn1, Igkv1-117, Igkv4-53, Igkv4-54, Igkv4-57, Igkv4-72, Igkv4-91, Igkv6-20, Ihh, Il16, Il18rap, Itch, Itgax, Itgb3bp, Itsn1, Jag1, Jph3, Kcna1, Kcnip1, Kcnj8, Kctd13, Kmt2d, Krt80, Krtap7-1, Lamp3, Lcat, Lce1f, Lig3, Lilrb4b, Lmntd1, Lrrc25, Lrrc8e, Lsm11 (PMID 27862939)
- Luc7l, Map3k7, Maz, Mbd1, Megf8, Mepe, Mllt11, Mmp24, Mmp28, Mrpl16, Mtmr1, Mtmr12, Mxd1, Myadml2, Myog, Napb, Nckap1, Neurl2, Ninj2, Nkx6-1, Nox3, Npb, Npr2, Nrm, Nrros, Ogt, Oprl1, Or4c10b, Or4f7, Or5p57, Or5p80, Or8b101, Or8b12, Otx1, Paqr9, Pax2, Pcdhb15, Pcsk2, Pelp1, Pglyrp1, Pign, Pla2g1b, Plekha2, Plin2, Plin4, Plp1, Poli, Polr3f, Popdc2, Ppp1r1a, Pram1, Prdm16, Prkcb, Procr, Prss45, Ptpn11, Ptpra, Ptprj, Rabgef1, Ralgapb, Rassf8, Rbbp6, Rcc2, Reg2, Resp18, Rev3l, Rnf208, Rpap3, Rrs1, Rtp1, Rwdd3, S100a11, Scaper, Scn4b, Sdha, Serpinb13, Serpinb6a, Mnmip1, SI, Sirpa, Slamf7, Slc13a2, Slc13a3, Slc16a9, Slc25a35, Slc30a2, Slc6a9, Slco1a1, Slco2a1, Slco6b1, Slk, Slmap, Smarce1, Snx15, Snx32, Sostdc1, Spaca4, Spata20, Sphk1, Spmip9, Spns2, Srsf12, Srsf4, Stambp, Stom, Synpr, Tbata, Tbc1d14, Tcf19, Tex15, Tfcp2, Thoc3, Tlm, Tm6sf2, Tmem143, Tmem221, Tmem229b, Catsperh, Tmem69, Tmem86b, Tnfrsf25, Trappc9, Trp53, Tsen54, Tspyl5, Ttll10, Tubgcp5, Uhrf1, Upf1, Ush2a, Usp10, Usp24, Vegfc, Vmac, Vmn1r122, Vmn1r181, Vmn1r203, Xxylt1, Ywhaz, Zfp608, Zfp618, Zfp758, Zfp951, Zmynd11, Zscan2 (PMID 27862939)
- Acp5, Mir101a, Mir101b, Mir103-1, Mir10a, Mir126a, Mir130a, Mir130b, Mir132, Mir135a-1, Mir138-1, Mir141, Mir142, Mir146b, Mir148b, Mir149, Mir152, Mir155, Mir15b, Mir16-1, Mir181a-1, Mir181a-2, Mir181d, Mir182, Mir1839, Mir184, Mir1843a, Mir1843b, Mir185, Mir187, Mir1903, Mir1904, Mir191, Mir192, Mir1930, Mir1932, Mir1943, Mir1945, Mir1953, Mir1955, Mir1956, Mir195a, Mir1962, Mir1964, Mir1966, Mir196b, Mir1983, Mir199b, Mir19b-1, Mir1b, Mir200c, Mir203, Mir204, Mir206, Mir214, Mir215, Mir219a-1, Mir22, Mir24-1, Mir26b, Mir28c, Mir290a, Mir295, Mir297b, Mir297c, Mir298, Mir29b-1, Mir29c, Mir301b, Mir3057, Mir3058, Mir3061, Mir3068, Mir3075, Mir3079, Mir3081, Mir3082, Mir3089, Mir3097, Mir3098, Mir30e, Mir30f, Mir3109, Mir32, Mir322, Mir326, Mir327, Mir330, Mir338, Mir340, Mir3470a, Mir3470b, Mir34a, Mir350, Mir3569, MIR3589, Mir361, Mir362, Mir365-1, Mir365-2, Mir370, Mir374b, Mir374c, Mir3968, Mir449a, Mir449c, Mir466f-4, Mir466g, Mir466h, Mir466i, Mir466j, Mir466m, Mir466q, Mir467b, Mir467d, Mir467e, Mir467f, Mir467g, Mir468, Mir484, Mir485, Mir491, Mir493, Mir497, Mir501, Mir503, Mir5104, Mir5107, Mir5119, Mir5124b, Mir5129, Mir5134, Mir5135, Mir532, Mir542, Mir547, Mir5617, Mir5624, Mir5627, Mir582, Mir615, Mir6340, Mir6344, Mir6348, Mir6351, Mir6361, Mir6382, Mir6385, Mir6395, Mir6399 (PMID 29127033)
- Mir6409, Mir6516, Mir6537, Mir6540, Mir6546, Mir666, Mir668, Mir669a-3, Mir669b, Mir669c, Mir669d-2, Mir669e, Mir669f, Mir669h, Mir669k, Mir669o, Mir670, Mir672, Mir6901, Mir6906, Mir6910, Mir6921, Mir6927, Mir6929, Mir6933, Mir6942, Mir6945, Mir6949, Mir6955, Mir6958, Mir6959, Mir696, Mir6960, Mir6966, Mir6971, Mir6972, Mir6973a, Mir6975, Mir6979, Mir698, Mir6990, Mir6996, Mir700, Mir7004, Mir7008, Mir7009, Mir7010, Mir7012, Mir7013, Mir7015, Mir7017, Mir7019, Mir7020, Mir7021, Mir7024, Mir7027, Mir7034, Mir7038, Mir704, Mir7042, Mir7043, Mir7049, Mir7050, Mir7051, Mir7054, Mir7058, Mir7059, Mir7062, Mir7063, Mir7072, Mir7075, Mir7077, Mir7079, Mir7080, Mir7081, Mir7082, Mir7084, Mir7089, Mir7-1, Mir7211, Mir7224, Mir7225, Mir7235, Mir7237, Mir743, Mir744, Mir758, Mir764, Mir7647, Mir7651, Mir7654, Mir7668, Mir7669, Mir7677, Mir7679, Mir7681, Mir7682, Mir7684, Mir7k, Mir8095, Mir8117, Mir872, Mir874, Mir96, Mir98, Mirlet7a-2, Mirlet7g, Mirlet7i, Smad3, Tgfbr2 (PMID 29127033)
- Arhgef38, Calm2, Camk1d, Ccl22, Ccni, Cnnm3, Cox6c, Cyp2d10, Dffa, Ehhadh, Fdxr, Ffar2, Gimap8, Hspb8, Lamtor2, Ndufs2, Ndufs4, Or4b1d, Or8d4, Or8s5, Pde4d, Prdx1, Pten, Ptprs, Tie1, Tnfrsf12a (PMID 21340527)
- Acsl4, Aloxe3, Cdo1, Duox1, Enpp2, Ncoa4, Ptgs2, Slc7a11, Tfrc (PMID 37245782)
- Camk2a, Dnm1l, Fis1, Mff, Mfn2, Pink1, Prdx3, Prkn, Wnt5a (PMID 37739047)
- Apaf1, Casp12, Cycs, Il17a, Il17ra, Rela, Traf3ip2 (PMID 30225638)
- Bglap, Bmp2, Runx2, Sp7, Spp1 (PMID 35218729)
- Ctnnb1, Lrp5, Pth1r, Tnfsf11, Wnt10b (PMID 29447955)
- Atf6, Ern1, Hspa5, Xbp1 (PMID 21626649)
- Atg5, Atg7, Map1lc3a, Sirt1 (PMID 24296261)
- Akr1c6, Hmox1, Nqo1 (PMID 37694959)
- Atf4, Ddit3, Hsp90b1 (PMID 38823497)
- Bax, Casp3, Casp9 (PMID 27871895)
- Becn1, Map1lc3b, Tgfb1 (PMID 29505816)
- Mapk8, Nfatc1, Tnfrsf11a (PMID 32156525)
- Fasl (PMID 30130527)
- Fos (PMID 26862884)
- Hamp (PMID 29743442)
- Wnt3a (PMID 36063856)

The compound results in increased expression of protein:
- Aars2, Abca5, Abhd10, Acbd7, Acot7, Acr, Acrbp, Acsbg2, Actl11, Actl7a, Actrt3, Adck5, Adh5, Adhfe1, Adprh, Adss1, Ahctf1, Ahsg, Ak1, Ak2, Ak7, Ak9, Akap3, Akap4, Aldoart1, Amdhd2, Anks1, Ap3m1, Apcs, Apoa1, Apoa4, Apoc1, Apoc3, Apoe, Apoh, Aqp7, Arg2, Arhgdib, Armc12, Arrdc5, Arsa, Art3, Asrgl1, Atg2a, Atp13a4, Atp1a4, Atp6v1e2, Azgp1, Babam1, Bag2, Banf2, Baz1a, Bbs2, Bbs7, Bcam, Bdh1, Bpi, Brap, C4bp, Ca3, Cabs1, Camk4, Capg, Capn11, Capza3, Ca4, Catsperd, Ccdc136, Ccdc39, Ccdc63, Drc2, Ccin, Cct8l1, Cd109, Cd163, Cd36, Cdh16, Cdk5rap3, Ces1b, Ces5a, Cfap161, Cfap20, Cfap43, Cfap45, Cfap52, Cfap57, Cimap1a, Cimip2a, Cimip4, Cks2, Clmn, Clpb, Ift38, Cmtm2b, Col22a1, Cops3, mt-Co2, Cox4i1, Cox6b2, Cox6c, Cp, Cpped1, Cpt1b, Crabp1, Crat, Crem, Crisp1, Crisp2, Crybg3, Csl, Csnk1a1, Cst12, Cst3, Ctsc, Ctsl, Cul3, Cuzd1, Cyb5r1, Cyct, Cygb, Cylc2, Cyp51, Dao, Dazl, Dbil5, Ddt, Ddx3x, Defb22, Dkkl1, Dnaaf2, Dnah10, Dnah12, Dnah17, Dnah2, Dnah6, Dnah8, Dnai1, Dnai2, Dnaja4, Dnajb13, Dnajb6, Dnajc9, Dnali1, Dnpep, Dpp3, Dynlrb2, Efcab6, Efhb, Efhc1, Efhc2 (PMID 28918527)
- Eif2b4, Eif2d, Eif4b, Epm2aip1, Eqtn, Etfrf1, F2, Fabp9, Sir2l1, Fam170b, Fam221a, Fank1, Fibp, Flnc, Fn1, Fndc8, Fscb, Fscn3, Fsip2, Ftmt, Fto, G6pd2, Gapdhs, Garin3, Garin4, Gart, Gcat, Gemin4, Gemin5, Gk2, Glb1, Glipr1l1, Gm2a, Gmds, Gnb1, Gng12, Gnpda2, Golga1, Got1, Gpd2, Gpi1, Gpld1, Gpx3, Gsk3a, Gsta2, Gstm4, Gstm5, Gsto2, Gstt4, Gstz1, Gykl1, H1f0, H2bc1, Habp4, Hdhd2, Hexb, Hint1, Hk1, Hmbs, Hps5, Hscb, Hspb9, Hspe1, Htra2, Hyal5, Idi1, Ift122, Ift25, Ift46, Ighg1, Ighg2b, Ighg3, Igkv5-39, Il4i1, Impdh2, Inha, Inpp5b, Ipo5, Drc10, Isoc2a, Itih1, Itih4, Itpr2, Izumo1, Izumo2, Izumo4, Kcp, Kdm3a, Kif2a, Kif9, Kng1, Krt14, Kyat3, L2hgdh, Lancl1, Ldhal6b, Lipg, Llgl2, Lmod1, Lpp, Lrch3, Lrg1, Lrp2, Lrrc23, Ltf, Lypd4, Lyzl1, Lyzl6, Macf1, Man2b1, Man2b2, Man2c1, Manba, Mcm3, Mcrip1, Mfge8, Mia2, Mme, Mroh2b, Mrpl46, Kdg4, Mtch2, Mtdh, Mtx1, Muc5b, Myh1, Myl6b, Myo7a, Nceh1, mt-Nd3, Ndufa11, Ndufa13, Ndufb10, Ndufs6, Ndufs8, Nln, Nme3, Nme7, Nme8, Npc2, Nphp1, Nqo2, Nsun4, Nt5c1b, Nubpl, Nudt14, Nudt19, Nup210l, Nup62, Odad2 (PMID 28918527)
- Odad4, Odf1, Oplah, Orm1, P4ha1, Pacrg, Padi2, Paf1, Pank4, Pask, Pde1c, Pdha1, Pdha2, Pdhb, Pdhx, Pdpr, Pdzk1ip1, Pebp4, Pex1, Pfdn2, Pfkm, Pfkp, Pfn3, Pgam2, Pgk2, Phospho1, Pi4k2a, Pi4ka, Plbd1, Plbd2, Plcb4, Plg, Pnmt, Polb, Pold1, Pon3, Ppm1b, Ppp3r2, Pptc7, Prcp, Prdx4, Prdx6b, Prkaca, Prkar2a, Prkg1, Prmt7, Prn, Prom1, Prpf38a, Prr30, Prss21, Prss39, Prss46, Prxl2a, Psma8, Psmd13, Ptchd3, Ptgds, Ptgfrn, Ptgis, Ptprf, Pvalb, Qsox1, Rabggta, Rbm5, Rbp1, Rcn1, Rgs22, Rida, Rnaset2b, Rnf31, Rnls, Ropn1, Ropn1l, Rras, Rsph1, Rsph14, Rsph3a, Rsph6a, Rsph9, Rtn4, Saraf, Saxo1, Saxo4, Scamp1, Sccpdh, Sec13, Septin12, Serpina16, Serpina1a, Serpina1b, Serpina1d, Serpina1f, Serpina3a, Serpina5, Serpinb5, Serpinb6a, Serpine2, Serpinf2, Sf3b4, Sh3glb2, Shmt1, Sil1, Skp1, Slc25a31, Slc26a2, Slc2a3, Slc2a5, Smarcc1, Sord, Sox30, Spa17, Spaca1, Spaca3, Spaca4, Spaca5, Spag1, Spag6, Spam1, Spata18, Spata19, Spata21, Spata31d1d, Spata32, Spata6, Spatc1, Speer4c1, Spesp1, Spink2, Spink5, Spta1, St6galnac2, Stam2, Stim1, Stk31, Stk33, Stk39, Styxl1, Sucla2, Suclg1, Synm, Tbc1d21, Tbcb, Tbcel, Tdrd7, Tekt1, Tekt2, Tekt3, Tekt4, Tekt5 (PMID 28918527)
- Them4, Thnsl1, Tktl2, Tmco1, Tmem263, Tmem43, Tmod1, Tmx4, Tnc, Tnxb, Tpm3, Tppp2, Tppp3, Trim69, Trip13, Tsfm, Tsga10, Tsks, Ttc27, Twf2, Txndc9, Ubac1, Ube2h, Ube2j1, Ubqln1, Ubxn11, Uggt2, Umps, Unc119, Unc45a, Uqcr10, Uqcrb, Uqcrfs1, Usp4, Vdac2, Vdac3, Vps29, Vps36, Vps41, Vps4b, Vtn, Wdr64, Xpo5, Ylpm1, Zan, Chchd2l2, Zp3r, Zpbp (PMID 28918527)
- Actn1, Anxa1, Anxa2, Atp5f1a, Atp5f1b, Canx, Cltc, Cox5a, Cs, Ddx39a, Ddx39b, Eef1a1, Eef1a2, Eef2, Eftud2, Eif4a1, Eif4a2, Eno1, Ezr, Gapdh, H2ac12, H2ax, H2az1, H2az2, Hnrnph2, Hnrnpk, Hsp90aa1, Hsp90ab1, Hspa9, Hspd1, Krt13, Ldha, Ldhb, Ldhc, Lgals1, Lrrc59, Mdh2, Msn, Phb2, Phgdh, Pkm, Rab10, Rab12, Rab14, Rab1a, Rab26, Rab2a, Rab2b, Rab30, Rab35, Rab37, Rab39b, Rab3a, Rab3b, Rab3c, Rab3d, Rab43, Rab4a, Rab4b, Rab7, Rab8a, Rdx, Rpsa, S100a6, Sfn, Slc25a3, Slc3a2, Srsf1, Stmn1, Stoml2, Surf4, Tmpo, Tpi1, Tuba1a, Tuba1b, Tuba1c, Tuba3a, Tuba4a, Tuba8, Tubb1, Tubb2a, Tubb2b, Tubb4a, Tubb4b, Tubb5, Tubb6, Uqcrh, Ywhab, Ywhae, Ywhag, Ywhah, Ywhaq, Ywhaz (PMID 27548804)
- Becn1, Casp3, Gpt, Il17a, Il17ra, Traf3ip2 (PMID 30225638)
- Bglap, Bmp2, Runx2, Sp7, Spp1 (PMID 35218729)
- Keap1, Map1lc3a, Map1lc3b, Nfe2l2, Sqstm1 (PMID 37694959)
- Atf4, Atf6, Ddit3 (PMID 38823497)
- Camk2a, Dnm1l, Wnt5a (PMID 37739047)
- Atg5, Atg7 (PMID 24296261)
- Ctnnb1, Tnfsf11 (PMID 29447955)
- Fosl1, Tnfrsf11b (PMID 26862884)
- Hspa5, Xbp1 (PMID 21626649)
- Aif1 (PMID 24072958)
- Bax (PMID 23578390)
- Cycs (PMID 21340527)
- Hamp (PMID 29743442)
- Ptgs2 (PMID 37245782)
- Tgfb1 (PMID 29505816)
- Wnt3a (PMID 36063856)

The compound results in decreased expression of mRNA:
- a, Abca14, Abca6, Abcg5, Ache, Acp4, Adam5, Ago3, Ahsg, Ak4, Aknaos, Akr1cl, Aldh1b1, Ammecr1, Anapc2, Anks1b, Ano9, Anxa6, Anxa9, Apbb1, Apc2, Apoc1, Arg2, Arhgap5, Arhgef28, Ark2c, Armc7, Asb3, Ass1, Atf7ip2, Atic, Atrnl1, Aurkaip1, Bbof1, Bcl2a1a, Bdp1, Bet1, Bhmt2, Bod1l, Boll, Btg2, Bub3, C8b, Casp1, Casp4, Ccdc7b, Ccl19, Ccl24, Cd14, Cdk5rap1, Cdkn2a, Cdpf1, Cenpp, Cenpx, Cep68, Cfap58, Chrna2, Clca1, Clcf1, Clic3, Cnot6l, Commd1, Copg1, Coq8a, Coq9, Cox7b, Cp, Cpa1, Cpeb1, Cpne4, Cpox, Creb1, Crybg3, Csf3, Cst8, Cstl1, Cutc, Cwc22, Cyp19a1, Cyp1a1, Cyp24a1, Cyp4a14, Dapk1, Depdc7, Dguok, Dkk2, Dlg2, Dnajc12, Dph3, Dydc2, Entr1, Ep300, Epb41l2, Ephx2, Fabp4, Fabp5l2, Fam170a, Fblim1, Fcrlb, Fgl2, Fignl1, Fndc3b, Fnip1, Foxk2, Fubp3, Gadd45a, Gas2l1, Gclc, Gcnt1, Gdi1, Gdpd3, Ggps1, Gin1, Gip, Glipr1l2, Glipr2, Glt28d2, Gmip, Golga1, Golgb1, Gpatch4, Gprc5c, Gprc6a, Gpx8, Gsc2, Gsdmcl1, Guca2b, H1f8, H2-M11, Hao2, Haus8, Hectd2, Hes3, Hexim1, Hgsnat, Hmgxb4, Hmmr, Hnrnpk, Hsd3b1, Hsd3b2, Hsp90aa1, Idh2, Igbp1, Ighv1-69, Igkv11-125, Iho1, Ikbke, Il17rc, Il6ra, Itga5 (PMID 27862939)
- Kat14, Kcnh1, Kcns2, Kdm4d, Kif13b, Klf15, Klf6, Klhl12, Klk7, Kpna1, Krcc1, Krt79, Krt8, Ksr1, Lcn12, Leap2, Lekr1, Lpar1, Lpin2, Lrif1, Lrriq3, Lsm1, Naa38, Lysmd2, Macrod2, Magea2, Map3k1, Mapkapk2, Mast4, Mccc1, Med18, Mef2b, Meis2, Mettl25, Mettl4, Slc60a1, Slc60a2a, Mmp16, Mrc1, Mrpl21, Mrps11, Ms4a10, Mterf2, Mtif3, Mtmr14, Mtrf1, Myo18a, Nalcn, Nap1l1, Nat2, Ndc1, Ndn, Ndufab1, Necap1, Nefm, Neil1, Neto2, Nf2, Nfkbiz, Nfya, Nherf4, Nkx3-1, Nmur1, Nobox, Nop58, Nono, Nr4a2, Ntng2, Nup37, Odc1, Odf2, Odf2l, Ogn, Ola1, Or10ad1, Or2y17, Or4c107, Or4c116, Or5w16, Orm1, Ott, Pak3, Pakap, Pals1, Paqr4, Parm1, Parva, Pcdh17, Pcdhb22, Pcsk6, Pds5b, Phf3, Pigp, Pinx1, Platr26, Plekhg1, Poglut3, Polr1d, Ppp2r5c, Ppp3ca, Ppp6r3, Prickle3, Prkd2, Prm3, Prop1, Prpf40a, Prph2, Prpsap2, Prr9, Prss29, Prxl2b, Psmb1, Ptbp3, Ptk6, Ptk7, Ptms, Rab28, Rasa1, Rasgef1a, Rbbp8, Rcbtb1, Rcor3, Rdh11, Renbp, Rhag, Riiad1, Rilpl2, Rnase9, Rnasel, Rnf115, Rpa3, Rpl11, Rpl29-ps2, Rpl31, Rpl37-ps1, Rps7, Rsf1os2, Rsl24d1, S100a3, S1pr1, Sapcd2, Sash3, Sclt1, Scn1b, Scn3b, Sdf2l1, Serbp1, Serpina3f, Serpinb6b, Sgcd (PMID 27862939)
- Shtn1, Sidt1, 4930447C04Rik, Slc22a8, Slc25a48, Slc35f6, Slc39a9, Slc43a2, Smc6, Snrnp27, Snx14, Snx7, Sorcs3, Spata19, Speer4f1, Spp1, Sppl2c, Srp9, Ssrp1, Ssxb3, Stard9, Stfa2, Syp, Sytl5, T2, Taf1d, Taf4, Tagap1, Tbc1d15, Tbx5, Tc2n, Tceanc2, Tcf15, Tecrl, Terb1, Tet2, Thbs1, Thbs3, Them5, Thrsp, Timm8a2, Tlk1, Tmem106b, Tmem17, Tmem223, Tmub1, Tnf, Tnfaip8l1, Top1, Tor1aip1, Tor1b, Tpp2, Ttn, Tufm, Upk2, Usp11, Usp46os2, Utp23, Vbp1, Wdr64, Xdh, Xpr1, Xrn1, Yae1d1, Ybx3, Yipf7, Zdhhc2, Zfp160, Zfp280d, Zfp37, Zfp442, Zfp619, Zfp758, Zfp933, Zfp961, Znhit1, Znhit3, Zyg11a (PMID 27862939)
- Mir1188, Mir1195, Mir1247, Mir129-1, Mir147, Mir1893, Mir1907, Mir190b, Mir1947, Mir1970, Mir2139, Mir291b, Mir302c, Mir3059, Mir3073b, Mir3074-2, Mir3092, Mir3101, Mir335, Mir3473c, Mir3620, Mir409, Mir455, Mir483, Mir489, Mir494, Mir496a, Mir5101, Mir5112, Mir5116, Mir5622, Mir6363, Mir6364, Mir6415, Mir6769b, Mir6923, Mir6926, Mir6936, Mir6937, Mir6968, Mir6977, Mir6986, Mir6987, Mir7004, Mir702, Mir7025, Mir7045, Mir7046, Mir706, Mir7116, Mir7223, Mir7240, Mir7241, Mir7647, Mir7672, Mir7687, Mir770 (PMID 29127033)
- Akap12, Aldoa, Alox8, Atp1b3, Atpaf2, Azin2, Bccip, Cacna2d1, Camkk1, Casr, Ccl6, Ccnc, Cd40lg, Cdk2, Csnk1g3, Cxcl5, Cyp1a2, Dusp23, Epgn, Gas1, Gcdh, Gnaz, Gpr12, Gpsm1, Gpx6, Mtch1, Ndufb9, Or2a5, Or5m8, Pebp1, Pgap2, Phkg2, Plcg2, Ppp2r2b, Prkacb, Prkcq, Prm2, Ptprg, Rcc1, Rgs8, Rock2, Smcp, Spa17, Spz1, Sqle, Stat2, Stk4, Tnk2, Traf3, Txndc12, Zfp277 (PMID 21340527)
- Akt1, Col2a1, Eif4ebp1, Mtor, Pik3r1, Rps6kb1, Sox9 (PMID 34536393)
- Bmal1, Clock, Cxxc5, Mmp9, Per2, Pparg, Runx2 (PMID 36063856)
- Cdh2, Cldn11, Ctnna1, Dsg2, Gja1, Ocln, Tjp1 (PMID 27237588)
- Gpx1, Gpx4, Gpx5, Gsr, Gstm5 (PMID 28918527)
- Acsl1, Bid, Egfr, Lpin1 (PMID 37245782)
- Opa1, Ppargc1a, Sirt1, Sirt3 (PMID 37739047)
- Map2k1, Ngf, Nras (PMID 27664006)
- Chrna4, Chrna7 (PMID 36286330)
- Cyp11a1, Star (PMID 22443068)
- Bcl2 (PMID 27871895)
- Catsper1 (PMID 20052459)
- Dkk1 (PMID 32156525)
- Ins1 (PMID 19540901)
- Prm1 (PMID 22865829)
- Scnn1b (PMID 34151709)
- Slc40a1 (PMID 29743442)
- Sost (PMID 29447955)
- Sqstm1 (PMID 29505816)

The compound results in decreased expression of protein:
- Aacs, Abcd3, Abcf1, Abhd12, Abhd16a, Ablim1, Abracl, Acaa1a, Acad8, Acadl, Ace, Acp1, Adam7, Adgrg2, Adk, Ak3, Akr1b7, Akr1c14, Akr1c19, Akr7a5, Akt1s1, Alcam, Aldh3a2, Ank3, Anxa2, Ap1g1, Ap1m2, Arfip1, Arfip2, Arl1, Arpc1b, Arpc2, Asah1, Aspn, Atg4b, Atp11c, Atp6v0c, Aup1, Bckdk, Bnip1, Borcs5, Bpnt1, Babam2, Ca1, Cacybp, Cald1, Calml3, Calu, Camk1, Capn1, Cars1, Cc2d1a, Cc2d1b, Ccdc13, Ccdc47, Cdh13, Cdv3, Ces1d, Ckap2, Clec3b, Clybl, Col14a1, Col15a1, Col18a1, Col5a2, Col6a1, Col6a2, Col7a1, Copa, Copb1, Copg1, Cops7a, Cotl1, Cox7a2l, Cox7c, Cpa3, Cpt1a, Crk, Cth, Ctnnb1, Ctnnd1, Ctsd, Ctsh, Ctu2, Cwh43, Cyb5b, Cyb5r3, D2hgdh, Dad1, Dbi, Dctn3, Ddost, Ddx17, Des, Dhx30, Dlgap4, Dnajc10, Dnajc3, Dpm1, Dsp, Dynlrb1, Eci1, Edem3, Eef1a1, Eef1e1, Efhd1, Eif2a, Eif3d, Eif3f, Eif5a, Elob, Elp1, Enpep, Enpp5, Entpd2, Epb41l3, Erh, Erlin2, Ero1a, Ethe1, Exoc2, Fads2, Fam20b, Fam91a1, Fbl, Fcsk, Fdps, Fermt2, Fkbp5, Flii, Fmo2, Fmod, Fus, Fyttd1, Gak, Galk1, Galnt2, Gamt, Ganc, Gcdh, Gdi1, Gfm1, Git1, Gk, Glb1l2, Glo1, Glt8d1, Glud1, Gmppb, Gnaq (PMID 28918527)
- Gnb2, Gpx4, Gpx5, Gsn, Gsr, Gss, Gstm2, Gstm7, Gstp2, Gstt2, Gstt3, H1f4, H2ab1, H2ac18, H2ax, Hba-a1, Hbs1l, Hdlbp, Hebp2, Hexa, Hint2, Hnrnph2, Hnrnph3, Hnrnpul2, Hp, Hsd17b10, Hsd17b4, Hspa8, Hspg2, Hyi, Iah1, Igkv10-95, Iqgap2, Isg20, Isyna1, Kctd12, Krt18, Kyat1, L3hypdh, Lactb, Lama2, Lamb2, Lamp2, Lamtor2, Lclat1, Lcn8, Lgals3, Lgals3bp, Lonp2, Lrrc59, Lsm4, Lsm8, Lxn, Macrod1, Macroh2a1, Macroh2a2, Man1a, Maob, Mbl2, Med21, Mlec, Mpdu1, Mrps17, Mtor, Mtrex, Mug2, Mup3, Mvk, Mydgf, Myh14, Myl6, Mylk, Naa30, Naga, Nans, Napg, Ndc1, Ndufa1, Niban1, Niban2, Nid1, Nipsnap3b, Nomo1, Nop56, Nqo1, Nucb2, Nudt5, Ola1, Opa1, Oxr1, Oxsm, Pafah2, Pck2, Pdap1, Pdk1, Pdlim3, Pdzk1, Pex13, Pgap1, Pgls, Pgm3, Phb2, Phgdh, Phkg2, Phpt1, Pitpna, Plch1, Plpbp, Plpp3, Ppp1cb, Ppp1r12a, Ppp1r12b, Ppp1r37, Ppt1, Prdx1, Prdx2, Prdx6, Preb, Prepl, Procr, Prorsd1, Prpf4b, Prrc1, Psap, Psma7, Pspc1, Ptbp1, Ptges, Pura, Purb, Rab5a, Rab6a, Rbm15, Rcc1, Rcn2, Rcor1, Rel, Rhog, Rhot1, Rhot2, Rpl10, Rpl11, Rpl12, Rpl13a, Rpl14, Rpl15, Rpl17, Rpl18, Rpl18a, Rpl21 (PMID 28918527)
- Rpl23, Rpl23a, Rpl24, Rpl27, Rpl3, Rpl36, Rpl37a, Rpl4, Rpl5, Rpl7a, Rpl9, Rpn2, Rps10, Rps13, Rps14, Rps15a, Rps16, Rps19, Rps2, Rps24, Rps25, Rps28, Rps6, Rps9, Rsu1, S100a11, Sacm1l, Scfd1, Scrn2, Scyl2, Senp8, Septin9, Serpinb6b, Setd3, Sfpq, Sh3kbp1, Slc25a10, Slc25a11, Slc27a4, Slc3a2, Smarcc2, Smg9, Smug1, Snap47, Snrpd1, Sntb2, Snx12, Spcs2, Sptlc2, Sqor, Srsf2, Srsf6, Srsf7, Ssb, Ssr1, Ssr3, Ssr4, Stambp, Sting1, Stx5a, Surf4, Svil, Tecr, Tex14, Tfam, Tgfb1i1, Tgoln2, Thyn1, Tkt, Tm7sf2, Tm9sf2, Tm9sf3, Tmed10, Tmed7, Tmed9, Tmpo, Tpd52, Tpp1, Tprg1l, Tpst2, Tra2b, Trappc5, Trim25, Tsg101, Tsga8, Tubb5, Uchl1, Ufm1, Urod, Vac14, Vat1, Vps45, Vti1a, Wars1, Wbp2, Wdr75, Xrcc5, Ykt6, Zdhhc13, Zfr, Zmpste24 (PMID 28918527)
- Acaa2, Aco2, Acta1, Acta2, Actb, Actbl2, Actc1, Actg1, Actg2, Aldh2, Anxa3, Anxa5, Atp5f1a, Atp5f1b, mt-Co2, Cs, Epcam, Esyt1, Ganab, Got2, Hadh, Hsp90b1, Hspa5, Hspa9, Hspd1, Idh2, Idh3a, Krt7, Krt8, Lman2, Mal2, Maoa, Mdh2, Pdia3, Pdia6, Por, Ppia, Prdx3, Prdx4, Rpn1, Slc25a3, Slc25a31, Slc25a4, Slc25a5 (PMID 27548804)
- Bmal1, Clock, Cxxc5, Mmp9, Per2, Pparg, Runx2 (PMID 36063856)
- Cdh2, Cldn11, Ctnna1, Dsg2, Gja1 (PMID 27237588)
- Ache, Chrna7, Chrnb2 (PMID 36286330)
- Col2a1, Sox9 (PMID 34536393)
- Fth1, Ftl1 (PMID 37245782)
- Sost, Tnfrsf11b (PMID 29447955)
- Acp5 (PMID 29127033)
- Bcl2 (PMID 23578390)
- Igf1 (PMID 21461751)
- Ngf (PMID 27664006)
- Ppargc1a (PMID 37739047)
- Scnn1g (PMID 34151709)
- Slc40a1 (PMID 29743442)
- Sqstm1 (PMID 29505816)

The compound results in increased phosphorylation of protein:
- Eif2ak3, Eif2s1, Ern1 (PMID 38823497)
- Cd3e, Cd3g (PMID 2824607)
- Mapk1, Mapk3 (PMID 23578390)
- Mapk7, Mapk8 (PMID 26862884)
- Kat5 (PMID 31927229)

The compound affects the expression of mRNA:
- Ckm, Creld2, Ighg, Igkv3-7, Igsf5, Tpm2 (PMID 28918527)
- Scnn1a, Scnn1g (PMID 34151709)

The compound affects the expression of protein:
- Aifm1, Cycs (PMID 38823497)
- Cdkn1a (PMID 30738887)
- Hspa5 (PMID 25132241)
- Scnn1a (PMID 34151709)
- Sqstm1 (PMID 30225638)

The compound results in increased activity of protein:
- Ache, Maoa (PMID 19635623)
- Casp3 (PMID 21340527)
- Casp9 (PMID 27871895)
- Cat (PMID 17613011)

The compound results in decreased phosphorylation of protein:
- Akt1, Eif4ebp1, Mtor, Rps6kb1 (PMID 34536393)

The compound results in increased cleavage of protein:
- Casp3, Parp1 (PMID 24296261)
- Casp8, Casp9 (PMID 30130527)

The compound results in decreased activity of protein:
- Alad, Cat (PMID 16828073)
- G6pdx (PMID 19635623)

The compound results in increased acetylation of protein:
- Crebbp, Ep300, Trp53 (PMID 31927229)

The compound results in decreased secretion of protein:
- Klk4, Mmp20 (PMID 21626649)
- Ins1 (PMID 19540901)

The compound affects the methylation of gene:
- H19, Peg3 (PMID 24030355)

The compound results in increased secretion of protein:
- Il1b, Tnf (PMID 24072958)

The compound results in decreased methylation of gene:
- Bmp2 (PMID 35218729)

The compound affects the expression of:
- H19 (PMID 24030355)

The compound results in increased susceptibility to protein:
- Pth (PMID 29447955)

The compound affects the localization of protein:
- Tjp1 (PMID 27548804)

Interactions in context:
- Choline inhibits the reaction [the compound results in decreased expression of ACHE protein] (PMID 36286330)
- sodium arsenite promotes the reaction [the compound results in increased activity of ACHE protein] (PMID 19635623)
- [4-(5-benzo(1,3)dioxol-5-yl-4-pyridin-2-yl-1H-imidazol-2-yl)benzamide co-treated with the compound] affects the expression of ACP5 protein (PMID 29127033)
- 4-(5-benzo(1,3)dioxol-5-yl-4-pyridin-2-yl-1H-imidazol-2-yl)benzamide inhibits the reaction [the compound results in increased expression of ACP5 mRNA] (PMID 29127033)
- the compound promotes the reaction [TNFSF11 protein results in increased expression of ACP5 protein] (PMID 32156525)
- [the compound results in increased abundance of Fluorides] which results in decreased expression of ATP6 mRNA (PMID 34780879)
- Lycopene inhibits the reaction [the compound results in increased expression of BAX mRNA] (PMID 27871895)
- [sodium arsenite results in increased abundance of Arsenic] promotes the reaction [[the compound results in increased abundance of Fluorides] which results in increased expression of BAX mRNA] (PMID 35714946)
- [the compound results in increased abundance of Fluorides] promotes the reaction [[sodium arsenite results in increased abundance of Arsenic] which results in increased expression of BAX mRNA] (PMID 35714946)
- [the compound results in increased abundance of Fluorides] which results in increased expression of BAX mRNA (PMID 35714946)
- Lycopene inhibits the reaction [the compound results in decreased expression of BCL2 mRNA] (PMID 27871895)
- [sodium arsenite results in increased abundance of Arsenic] promotes the reaction [[the compound results in increased abundance of Fluorides] which results in decreased expression of BCL2 mRNA] (PMID 35714946)
- [the compound results in increased abundance of Fluorides] promotes the reaction [[sodium arsenite results in increased abundance of Arsenic] which results in decreased expression of BCL2 mRNA] (PMID 35714946)
- [the compound results in increased abundance of Fluorides] which results in decreased expression of BCL2 mRNA (PMID 35714946)
- 4,6-dimorpholino-N-(4-nitrophenyl)-1,3,5-triazin-2-amine inhibits the reaction [the compound results in increased expression of BECN1 protein] (PMID 34536393)
- TGFB1 protein promotes the reaction [the compound results in increased expression of BECN1 mRNA] (PMID 29505816)
- BMP2 protein affects the reaction [the compound results in increased expression of BGLAP mRNA] (PMID 35218729)
- BMP2 protein affects the reaction [the compound results in increased expression of BGLAP protein] (PMID 35218729)
- CTNNB1 protein affects the reaction [BMP2 protein affects the reaction [the compound results in increased expression of BGLAP mRNA]] (PMID 35218729)
- CTNNB1 protein affects the reaction [BMP2 protein affects the reaction [the compound results in increased expression of BGLAP protein]] (PMID 35218729)
- Resveratrol inhibits the reaction [the compound results in decreased expression of BMAL1 protein] (PMID 36063856)
- BMP2 protein affects the reaction [the compound results in increased expression of RUNX2 mRNA] (PMID 35218729)
- BMP2 protein affects the reaction [the compound results in increased expression of RUNX2 protein] (PMID 35218729)
- BMP2 protein affects the reaction [the compound results in increased expression of SP7 mRNA] (PMID 35218729)
- BMP2 protein affects the reaction [the compound results in increased expression of SP7 protein] (PMID 35218729)
- BMP2 protein affects the reaction [the compound results in increased expression of SPP1 mRNA] (PMID 35218729)
- BMP2 protein affects the reaction [the compound results in increased expression of SPP1 protein] (PMID 35218729)

Compound: Sodium Fluoride (MeSH D012969)
